A KEGG ortholog group

Name of this ortholog: tubulin polymerization-promoting protein family member 2
KEGG ortholog K25698
Symbol: TPPP2

Genes in model organisms
* Homo sapiens (human): TPPP2
* Rattus norvegicus (rat): Tppp2
